# KSHV apoptosis regulator BCL2 homolog
KEGG ortholog K21660
Symbol: vBCL2, ORF16

[Pathways]
  Kaposi sarcoma-associated herpesvirus infection (map05167)
  Viral carcinogenesis (map05203)

[Networks]
  Kaposi sarcoma-associated herpesvirus (KSHV) (nt06164)
  Apoptosis (cancer) (nt06231)
  Apoptosis (nt06524)
  Autophagy (nt06532)
  KSHV vBCL2 to crosstalk between extrinsic and intrinsic apoptotic pathways (N00164)
  KSHV vBCL2 to autophagy-vesicle nucleation (N00177)

[Functional classification]
  KEGG Orthology (KO) > Brite Hierarchies > Viral protein families > Viral proteins
  Viral proteins > dsDNA viruses > Kaposi's sarcoma-associated herpesvirus (Human herpesvirus 8)

[References]
  Gelgor A et al. Viral Bcl-2 Encoded by the Kaposi's Sarcoma-Associated Herpesvirus Is Vital for Virus Reactivation. J Virol 89:5298-307 (2015) doi:10.1128/JVI.00098-15
